A KEGG ortholog group

## Functional classification
* KEGG Orthology (KO) > Brite Hierarchies > Protein families: signaling and cellular processes > CD molecules
* CD molecules > Proteins

The ortholog described above: pregnancy specific beta-1-glycoprotein
KEGG ortholog K06500
Symbol: PSG, CD66f

## Genes in model organisms
* Homo sapiens (human): PSG8, PSG1, PSG2, PSG3, PSG4, PSG5, PSG6, PSG7, PSG9, PSG11

## References
* Streydio C et al. The human pregnancy-specific beta 1-glycoprotein (PS beta G) and the carcinoembryonic antigen (CEA)-related proteins are members of the same multigene family. Biochem Biophys Res Commun 154:130-7 (1988) PMID:3260773
* Lisboa FA et al. Pregnancy-specific glycoprotein 1 induces endothelial tubulogenesis through interaction with cell surface proteoglycans. J Biol Chem 286:7577-86 (2011) doi:10.1074/jbc.M110.161810
